hsa-miR-4790-3p
Homo sapiens, miRTarBase

Content: experimentally tested microRNA to target interactions; genes are those of the organism named

Weak evidence from HITS-CLIP, PMID 19536157 (5):
- GLUD2 (glutamate dehydrogenase 2)
- APOA5 (apolipoprotein A5)
- GLUD1 (glutamate dehydrogenase 1)
- SV2B (synaptic vesicle glycoprotein 2B)
- FOXE1 (forkhead box E1)

Weak evidence from HITS-CLIP, PMID 23313552 (1):
FRRS1

Weak evidence from HITS-CLIP, PMID 23824327 (4):
- FOXK2 (forkhead box K2)
- POU3F3 (POU class 3 homeobox 3)
- SMIM7 (small integral membrane protein 7)
- XKR4 (XK related 4)

Weak evidence from HITS-CLIP, PMID 24906430 (1):
ERBB2

Weak evidence from HITS-CLIP, PMID 27418678 (2):
VSNL1, ZNF584

Weak evidence from PAR-CLIP, PMID 20371350 (7):
- BUB1 (BUB1 mitotic checkpoint serine/threonine kinase)
- CRK (CRK proto-oncogene, adaptor protein)
- FOXC1 (forkhead box C1)
- NCAM2 (neural cell adhesion molecule 2)
- NDUFA12 (NADH:ubiquinone oxidoreductase subunit A12)
- PIGP (phosphatidylinositol glycan anchor biosynthesis class P)
- ZNF749 (zinc finger protein 749)

Weak evidence from PAR-CLIP, PMID 21572407 (13):
CCDC6, CCNT2, EGLN1, FAM217B, IPMK, MCC, PPM1L, PRR3, SERP1, SESN2, SLC2A5, WDR26, ZNF585B

Weak evidence from PAR-CLIP, PMID 22012620 (6):
- EMP2 (epithelial membrane protein 2)
- SLC28A1 (solute carrier family 28 member 1)
- ALG10B (ALG10 alpha-1,2-glucosyltransferase B)
- ZNF333 (zinc finger protein 333)
- ERCC8 (ERCC excision repair 8, CSA ubiquitin ligase complex subunit)
- ANKRD42 (ankyrin repeat domain 42)

Weak evidence from PAR-CLIP, PMID 22100165 (8):
RYBP, TEX55, GABRB1, ZNF451, CD274, TMC7, DRAXIN, STAMBP

Weak evidence from PAR-CLIP, PMID 22291592 (1):
GGACT

Weak evidence from PAR-CLIP, PMID 23446348 (7):
DCTN5, FERRY3, FTH1, KLHL36, PSAT1, SERBP1, ZFP62

Weak evidence from PAR-CLIP, PMID 23592263 (20):
AGAP9, AKAP5, AMER1, ATP13A4, BAK1, CRTC2, DTHD1, EFNA1, H3-3A, HASPIN, LIX1L, MRPS21, PCCB, PIGS, POU2F1, SLC35F1, SMIM13, SPART, TASOR, ZNF8

Weak evidence from PAR-CLIP, PMID 26701625 (6):
- NXPH2 (neurexophilin 2)
- RBM14-RBM4 (RBM14-RBM4 readthrough)
- SARS1 (seryl-tRNA synthetase 1)
- UBE2D3 (ubiquitin conjugating enzyme E2 D3)
- ATXN1L (ataxin 1 like)
- CDC37 (cell division cycle 37, HSP90 cochaperone)

Weak evidence from PAR-CLIP, PMID 27292025 (3):
DSN1, RIF1, MBD5
